NCF1 (Homo sapiens): relations recorded in PhosphoSitePlus

NCF1 has its phosphorylation controlled by AKT1 [PMID 8089108, 8626435, 10559253, 12056906, 12734380, 16375898 and 17 more]; AKT3 [PMID 8089108, 8626435, 10559253, 12056906, 12734380, 16375898 and 17 more]; CSNK2A1 [PMID 8089108, 8626435, 10559253, 11535139, 15629715, 17217339 and 10 more]; IRAK4 [PMID 8089108, 8626435, 9857051, 10559253, 11535139, 12056906 and 27 more]; MAPK1 [PMID 8089108, 8130204, 8626435, 9435318, 10400704, 10559253 and 29 more]; MAPK14 [PMID 8089108, 8130204, 8626435, 9435318, 10400704, 10559253 and 33 more]; MAPK3 [PMID 8089108, 8130204, 8626435, 9435318, 10400704, 10559253 and 33 more]; PRKACA [PMID 8089108, 8626435, 9857051, 10559253, 12056906, 12734380 and 21 more]; PRKCA [PMID 7657821, 8089108, 8626435, 9857051, 10559253, 11145703 and 35 more]; PRKCB [PMID 7657821, 8089108, 8626435, 9857051, 10559253, 11145703 and 35 more]; PRKCD [PMID 7657821, 8089108, 8626435, 9857051, 10559253, 11145703 and 43 more]; PRKCZ [PMID 8089108, 8626435, 10559253, 11145703, 11917128, 12056906 and 28 more]; ROCK2 [PMID 8089108, 8626435, 10559253, 12056906, 12734380, 15629715 and 30 more].
NCF1 has its state changed by PRKCZ [PMID 8089108, 8626435, 10559253, 11145703, 11917128, 12056906 and 28 more].